Pathway: phospholipid metabolism
Organism: Pseudomonas aeruginosa (strain UCBPP-PA14)

Class: Lipid metabolism

Member: Phosphate acyltransferase, gene plsX (PA14_25640), UniProt Q02PD2, EC 2.3.1.274
  a fatty acyl-[ACP] + phosphate = an acyl phosphate + holo-[ACP] [RHEA:42292]
  Location: Cytoplasm
  Function: Catalyzes the reversible formation of acyl-phosphate (acyl-PO(4)) from acyl-[acyl-carrier-protein] (acyl-ACP). This enzyme utilizes acyl-ACP as fatty acyl donor, but not acyl-CoA.
  Evidence for the pathway: by sequence model
Member: Glycerol-3-phosphate acyltransferase, gene plsY (PA14_07580), UniProt Q02TI2, EC 2.3.1.275
  an acyl phosphate + sn-glycerol 3-phosphate = a 1-acyl-sn-glycero-3-phosphate + phosphate [RHEA:34075]
  Location: Cell inner membrane; Multi-pass membrane protein
  Function: Catalyzes the transfer of an acyl group from acyl-phosphate (acyl-PO(4)) to glycerol-3-phosphate (G3P) to form lysophosphatidic acid (LPA). This enzyme utilizes acyl-phosphate as fatty acyl donor, but not acyl-CoA or acyl-ACP.
  Evidence for the pathway: by sequence model
